A human disease entry

[Genes]
- SIN3A (SIN3 transcription regulator family member A)

The disease described above: Chromosome 15q24 microdeletion syndrome
KEGG disease H01861
Also called: Witteveen-Kolk syndrome
Category: Chromosomal abnormality

Chromosome 15q24 microdeletion syndrome is a rare microdeletion syndrome characterized by growth retardation, intellectual disability, and distinct facial features including long face with high anterior hairline, hypertelorism, epicanthal folds, downslanting palpebral fissures, sparse and broad medial eyebrows, broad and/or depressed nasal bridge, small mouth, long smooth philtrum, and full lower lip. Other common findings include skeletal and digital abnormalities, genital abnormalities in males, hypotonia, behavior problems, recurrent infections, and eye problems. The recurrent deletions of chromosome 15q24 result from non-allelic homologous recombination (NAHR) mediated by low-copy repeat (LCR, also called segmental duplication) clusters. The deletion occurred as a de novo event in all known cases. Recent study has identified that haploinsufficiency of SIN3A (chromosome 15q24.2) is associated with mild syndromic intellectual disability. This phenotype is highly related to that of individuals with atypical 15q24 microdeletions, linking SIN3A to this microdeletion syndrome.

[Classification]
- Human diseases in ICD-11 classification > 20 Developmental anomalies > Chromosomal anomalies, excluding gene mutations > LD44  Deletions of the autosomes

[Cross-references]
- ICD-11: LD44.F
- MeSH: C579849
- OMIM: 613406

[References]
- Sharp AJ et al. Characterization of a recurrent 15q24 microdeletion syndrome. Hum Mol Genet 16:567-72 (2007) doi:10.1093/hmg/ddm016
- Magoulas PL and El-Hattab AW. Chromosome 15q24 microdeletion syndrome. Orphanet J Rare Dis 7:2 (2012) doi:10.1186/1750-1172-7-2
- Mefford HC et al. Further clinical and molecular delineation of the 15q24 microdeletion syndrome. J Med Genet 49:110-8 (2012) doi:10.1136/jmedgenet-2011-100499
- McInnes LA et al. A large-scale survey of the novel 15q24 microdeletion syndrome in autism spectrum disorders identifies an atypical deletion that narrows the critical region. Mol Autism 1:5 (2010) doi:10.1186/2040-2392-1-5
- Witteveen JS et al. Haploinsufficiency of MeCP2-interacting transcriptional co-repressor SIN3A causes mild intellectual disability by affecting the development of cortical integrity. Nat Genet 48:877-87 (2016) doi:10.1038/ng.3619
